An enzyme

## Reaction
thioredoxin + NADP+ = thioredoxin disulfide + NADPH + H+

## Reactions in KEGG
L-Cysteine + Glutathione + NADP+ <=> S-Glutathionyl-L-cysteine + NADPH (R00900)
Hydrogen selenide + 3 NADP+ + 3 H2O <=> Selenite + 3 NADPH + 5 H+ (R03596)
2 NADPH + 2 H+ + Methylselenic acid <=> 2 NADP+ + 2 H2O + Methaneselenol (R09372)
Thioredoxin + NADP+ <=> Thioredoxin disulfide + NADPH + H+ (R02016)

## Substrates
thioredoxin; NADP+

## Products
thioredoxin disulfide; NADPH; H+

## Pathways
Selenocompound metabolism (map00450)

This enzyme is thioredoxin-disulfide reductase (NADPH).
EC 1.8.1.9
Class: Oxidoreductases > Acting on a sulfur group of donors > With NAD+ or NADP+ as acceptor
Systematic name: thioredoxin:NADP+ oxidoreductase
Also called: NADP-thioredoxin reductase; NADPH-thioredoxin reductase; thioredoxin reductase (NADPH); NADPH2:oxidized thioredoxin oxidoreductase; thioredoxin-disulfide reductase (ambiguous)

## Comment
A flavoprotein (FAD). The enzyme restores the activity of thioredoxin by reducing an internal disulfide bridge. cf. EC 1.8.98.8, thioredoxin-disulfide reductase (factor 420-dependent).

## Orthologs
thioredoxin reductase (NADPH) (TXNRD, K22182): human TXNRD2, TXNRD3, TXNRD1
thioredoxin reductase (NADPH) (trxB, TRR, K00384): human TXNRD2, TXNRD3, TXNRD1; budding yeast TRR1, TRR2; Arabidopsis NTRA, NTRC, NTRB; E. coli trxB

## History
EC 1.8.1.9 created 1972 as EC 1.6.4.5, transferred 2002 to EC 1.8.1.9, modified 2025

## References
MOORE EC et al. ENZYMATIC SYNTHESIS OF DEOXYRIBONUCLEOTIDES.V. PURIFICATION AND PROPERTIES OF THIOREDOXIN REDUCTASE FROM ESCHERICHIA COLI B. J Biol Chem 239:3445-52 (1964) PMID:14245401
Speranza ML et al. Purification and characterization of yeast thioredoxin reductase. Biochim Biophys Acta 327:274-81 (1973) PMID:4149839
Arner ES and Holmgren A. Physiological functions of thioredoxin and thioredoxin reductase. Eur J Biochem 267:6102-9 (2000) PMID:11012661
